One subsystem of Curated model of A. baumannii ATCC 19606 (BioModels MODEL2406250008), a genome-scale metabolic model of Acinetobacter baumannii ATCC 19606 = CIP 70.34 = JCM 6841: 9 reactions and 7 genes.

1. biotin:CoA ligase (AMP-forming), EC 6.2.1.11, 6.3.4.9, 6.3.4.10, 6.3.4.11, 6.3.4.15
   ATP + Biotin => Diphosphate + Biotinyl-5'-AMP  (cytoplasm)
   Genes: PROKKA_00400

2. Biotinyl-5'-AMP:apo-[carboxylase] ligase (AMP-forming), EC 6.3.4.9, 6.3.4.10, 6.3.4.11, 6.3.4.15
   Biotinyl-5'-AMP + Apo-[carboxylase] => AMP + Holo-[carboxylase]  (cytoplasm)
   Genes: PROKKA_00400

3. 6-Carboxyhexanoyl-CoA:L-alanine C-carboxyhexanoyltransferase (decarboxylating), EC 2.3.1.47
   L-Alanine + 6-Carboxyhexanoyl-CoA <=> CO2 + CoA + 8-Amino-7-oxononanoate  (cytoplasm)
   Genes: PROKKA_00388

4. S-Adenosyl-L-methionine:8-amino-7-oxononanoate aminotransferase, EC 2.6.1.62
   S-Adenosyl-L-methionine + 8-Amino-7-oxononanoate <=> S-Adenosyl-4-methylthio-2-oxobutanoate + 7,8-Diaminononanoate  (cytoplasm)
   Genes: PROKKA_00389

5. 7,8-Diaminononanoate:carbon-dioxide cyclo-ligase, EC 6.3.3.3
   CO2 + 7,8-Diaminononanoate + ATP <=> Dethiobiotin + Orthophosphate + ADP  (cytoplasm)
   Genes: PROKKA_00386

6. S-adenosyl-L-methionine:malonyl-[acyl-carrier protein] O-methyltransferase, EC 2.1.1.197
   S-Adenosyl-L-methionine + Malonyl-[acyl-carrier protein] <=> S-Adenosyl-L-homocysteine + Malonyl-[acp] methyl ester  (cytoplasm)
   Genes: PROKKA_00387

7. malonyl-[acyl-carrier protein]-methyl-ester:malonyl-[acyl-carrier protein]  C-acyltransferase, EC 2.3.1.41, 2.3.1.179
   Malonyl-[acyl-carrier protein] + Malonyl-[acp] methyl ester => CO2 + Acyl-carrier protein + 3-Ketoglutaryl-[acp] methyl ester  (cytoplasm)
   Genes: PROKKA_01021

8. pimeloyl-[acyl-carrier protein]-methyl-ester hydrolase, EC 3.1.1.85
   H2O + Pimeloyl-[acyl-carrier protein] methyl ester <=> Methanol + Pimeloyl-[acyl-carrier protein]  (cytoplasm)
   Genes: PROKKA_00390

9. glutaryl-[acp]-methyl-ester:malonyl-[acyl-carrier protein] C-acyltransferase (decarboxylating), EC 2.3.1.41, 2.3.1.179
   Malonyl-[acyl-carrier protein] + Glutaryl-[acp] methyl ester => CO2 + Acyl-carrier protein + 3-Ketopimeloyl-[acp] methyl ester  (cytoplasm)
   Genes: PROKKA_01021

Subsystem: Biotin metabolism; rn01100 Metabolic pathways